Curated chemical-gene interactions, Comparative Toxicogenomics Database
Organism: Homo sapiens

The compound results in decreased expression of protein:
- BCL2, MKI67, SQSTM1, VEGFA (PMID 36193553)
- GPX4, NANOG, POU5F1, SLC7A11 (PMID 36124980)
- CASP3, CASP9 (PMID 20194319)
- CLU (PMID 15538973)

The compound results in increased expression of protein:
- HMOX1, IL18, IL1B, LDHA, NLRP3 (PMID 36858639)
- AIFM1, PARP1 (PMID 28079261)
- BAX, BECN1 (PMID 36193553)
- HOXD10 (PMID 38197552)

The compound results in increased cleavage of protein:
- CASP1, GSDMD (PMID 36858639)
- CASP3, PARP1 (PMID 15538973)

The compound results in decreased phosphorylation of protein:
- AKT1, MTOR, PIK3R1 (PMID 36124980)

The compound results in decreased activity of protein:
- KCNQ1 (PMID 16931984)

Interactions in context:
- the compound promotes the reaction [Cisplatin results in increased expression of BAX protein] (PMID 39053794)
- BCL2 protein inhibits the reaction [the compound results in increased cleavage of CASP3 protein] (PMID 15538973)
- BCL2 protein inhibits the reaction [the compound results in increased cleavage of PARP1 protein] (PMID 15538973)
- BCL2 protein results in decreased susceptibility to the compound (PMID 15538973)
- the compound promotes the reaction [Cisplatin results in decreased expression of BCL2 protein] (PMID 39053794)
- the compound inhibits the reaction [3-methyladenine results in decreased expression of BECN1 protein] (PMID 36193553)
- Dexmedetomidine inhibits the reaction [the compound results in increased cleavage of CASP1 protein] (PMID 36858639)
- NFE2L2 protein promotes the reaction [Dexmedetomidine inhibits the reaction [the compound results in increased cleavage of CASP1 protein]] (PMID 36858639)
- zinc protoporphyrin inhibits the reaction [Dexmedetomidine inhibits the reaction [the compound results in increased cleavage of CASP1 protein]] (PMID 36858639)
- CLU protein inhibits the reaction [the compound results in increased expression of CASP3 protein] (PMID 15538973)
- CLU protein inhibits the reaction [the compound results in increased cleavage of PARP1 protein] (PMID 15538973)
- CLU protein results in decreased susceptibility to the compound (PMID 15538973)
- the compound promotes the reaction [Cisplatin results in decreased expression of GPX4 protein] (PMID 39053794)
- [the compound results in increased susceptibility to Cisplatin] which results in decreased expression of GPX4 protein (PMID 39053794)
- SIRT1 protein affects the reaction [[the compound results in increased susceptibility to Cisplatin] which results in decreased expression of GPX4 protein] (PMID 39053794)
- Dexmedetomidine inhibits the reaction [the compound results in increased cleavage of GSDMD protein] (PMID 36858639)
- NFE2L2 protein promotes the reaction [Dexmedetomidine inhibits the reaction [the compound results in increased cleavage of GSDMD protein]] (PMID 36858639)
- zinc protoporphyrin inhibits the reaction [Dexmedetomidine inhibits the reaction [the compound results in increased cleavage of GSDMD protein]] (PMID 36858639)
- Dexmedetomidine promotes the reaction [the compound results in increased expression of HMOX1 protein] (PMID 36858639)
- NFE2L2 protein promotes the reaction [Dexmedetomidine promotes the reaction [the compound results in increased expression of HMOX1 protein]] (PMID 36858639)
- zinc protoporphyrin inhibits the reaction [Dexmedetomidine promotes the reaction [the compound results in increased expression of HMOX1 protein]] (PMID 36858639)
- MIR224 inhibits the reaction [[Sorafenib co-treated with the compound] results in increased expression of HOXD10 protein] (PMID 38197552)
- [Sorafenib co-treated with the compound] results in increased expression of HOXD10 protein (PMID 38197552)
- HRH1 protein binds to the compound (PMID 32061592)
- Dexmedetomidine inhibits the reaction [the compound results in increased expression of IL18 protein] (PMID 36858639)
- NFE2L2 protein promotes the reaction [Dexmedetomidine inhibits the reaction [the compound results in increased expression of IL18 protein]] (PMID 36858639)
- zinc protoporphyrin inhibits the reaction [Dexmedetomidine inhibits the reaction [the compound results in increased expression of IL18 protein]] (PMID 36858639)
- Dexmedetomidine inhibits the reaction [the compound results in increased expression of IL1B protein] (PMID 36858639)
- NFE2L2 protein promotes the reaction [Dexmedetomidine inhibits the reaction [the compound results in increased expression of IL1B protein]] (PMID 36858639)
- zinc protoporphyrin inhibits the reaction [Dexmedetomidine inhibits the reaction [the compound results in increased expression of IL1B protein]] (PMID 36858639)
- the compound inhibits the reaction [TNF protein results in increased expression of [ITGAM protein binds to ITGB2 protein]] (PMID 9336308)
- the compound results in decreased activity of [KCNQ1 protein binds to KCNE1 protein] (PMID 16931984)
- [the compound results in increased susceptibility to Cisplatin] which results in increased expression of KEAP1 protein (PMID 39053794)
- SIRT1 protein affects the reaction [[the compound results in increased susceptibility to Cisplatin] which results in increased expression of KEAP1 protein] (PMID 39053794)
- Dexmedetomidine inhibits the reaction [the compound results in increased expression of LDHA protein] (PMID 36858639)
- NFE2L2 protein promotes the reaction [Dexmedetomidine inhibits the reaction [the compound results in increased expression of LDHA protein]] (PMID 36858639)
- zinc protoporphyrin inhibits the reaction [Dexmedetomidine inhibits the reaction [the compound results in increased expression of LDHA protein]] (PMID 36858639)
- the compound promotes the reaction [Sorafenib results in decreased expression of MIR224 mRNA] (PMID 38197552)
- the compound promotes the reaction [Cisplatin results in decreased expression of MMP9 protein] (PMID 39053794)
- [the compound results in increased susceptibility to Cisplatin] which results in decreased expression of MMP9 protein (PMID 39053794)
- Dexmedetomidine promotes the reaction [the compound results in increased expression of and results in increased localization of NFE2L2 protein] (PMID 36858639)
- NFE2L2 protein promotes the reaction [Dexmedetomidine inhibits the reaction [the compound results in increased expression of NLRP3 protein]] (PMID 36858639)
- the compound promotes the reaction [Cisplatin results in decreased expression of NFE2L2 protein] (PMID 39053794)
- the compound results in increased expression of and results in increased localization of NFE2L2 protein (PMID 36858639)
- [the compound results in increased susceptibility to Cisplatin] which results in decreased expression of NFE2L2 protein (PMID 39053794)
- SIRT1 protein affects the reaction [[the compound results in increased susceptibility to Cisplatin] which results in decreased expression of NFE2L2 protein] (PMID 39053794)
- Dexmedetomidine inhibits the reaction [the compound results in increased expression of NLRP3 protein] (PMID 36858639)
- the compound inhibits the reaction [TNF protein results in increased cleavage of SELL protein] (PMID 9336308)
- the compound promotes the reaction [Cisplatin results in decreased expression of SIRT1 protein] (PMID 39053794)
- [the compound results in increased susceptibility to Cisplatin] which results in decreased expression of SIRT1 protein (PMID 39053794)
- SIRT1 protein affects the reaction [[the compound results in increased susceptibility to Cisplatin] which results in decreased expression of SLC7A11 protein] (PMID 39053794)
- the compound promotes the reaction [Cisplatin results in decreased expression of SLC7A11 protein] (PMID 39053794)
- [the compound results in increased susceptibility to Cisplatin] which results in decreased expression of SLC7A11 protein (PMID 39053794)
- the compound inhibits the reaction [3-methyladenine results in increased expression of SQSTM1 protein] (PMID 36193553)
- SULT1A1 protein results in increased sulfation of the compound metabolite (PMID 10460806)
- SULT1A4 protein results in increased sulfation of the compound metabolite (PMID 10460806)
- SULT1E1 protein results in increased sulfation of the compound metabolite (PMID 10460806)

Effects on cell and tissue processes:
- the compound promotes the reaction [[Cisplatin results in increased apoptotic process] which results in increased apoptotic body], in Colon, Cell Line, Tumor (PMID 39053794)
- BCL2 protein inhibits the reaction [the compound results in increased apoptotic DNA fragmentation], in Keratinocytes, Cell Line (PMID 15538973)
- CLU protein inhibits the reaction [the compound results in increased apoptotic DNA fragmentation], in Keratinocytes, Cell Line (PMID 15538973)
- the compound results in increased apoptotic DNA fragmentation, in Keratinocytes, Cell Line (PMID 15538973)
- BCL2 protein inhibits the reaction [the compound results in increased apoptotic process], in Keratinocytes, Cell Line (PMID 15538973)
- CLU protein inhibits the reaction [the compound results in increased apoptotic process], in Keratinocytes, Cell Line (PMID 15538973)
- Niacinamide inhibits the reaction [the compound results in increased apoptotic process], in Neurons, Cell Line, Tumor (PMID 28079261)
- the compound results in increased apoptotic process, in Keratinocytes, Cell Line (PMID 15538973)
- the compound results in increased apoptotic process, in Nervous System, Cell Line, Tumor (PMID 19224816)
- the compound results in increased apoptotic process, in Chondrocytes, Cells, Cultured (PMID 20194319)
- the compound results in increased apoptotic process, in Neurons, Cell Line, Tumor (PMID 28079261)
- the compound results in increased apoptotic process, in Urinary Bladder, Cell Line, Tumor (PMID 36193553)
- [the compound results in increased susceptibility to Cisplatin] which results in increased apoptotic process, in Colon, Cell Line, Tumor (PMID 39053794)
- the compound results in decreased calcium-mediated signaling, in Neutrophils (PMID 12622492)
- HOXD10 affects the reaction [[Sorafenib co-treated with the compound] affects cell chemotaxis], in Hep G2 Cells (PMID 38197552)
- HOXD10 affects the reaction [[Sorafenib co-treated with the compound] affects cell chemotaxis], in Hepatocytes, Cell Line, Tumor (PMID 38197552)
- MIR224 affects the reaction [[Sorafenib co-treated with the compound] affects cell chemotaxis], in Hep G2 Cells (PMID 38197552)
- MIR224 affects the reaction [[Sorafenib co-treated with the compound] affects cell chemotaxis], in Hepatocytes, Cell Line, Tumor (PMID 38197552)
- the compound promotes the reaction [Cisplatin results in decreased cell chemotaxis], in Colon, Cell Line, Tumor (PMID 39053794)
- the compound results in decreased cell chemotaxis, in Urinary Bladder, Cell Line, Tumor (PMID 36193553)
- the compound results in decreased cell chemotaxis, in Colon, Cell Line, Tumor (PMID 39053794)
- [the compound results in increased susceptibility to Cisplatin] which results in decreased cell chemotaxis, in Colon, Cell Line, Tumor (PMID 39053794)
- [Sorafenib co-treated with the compound] affects cell chemotaxis, in Hep G2 Cells (PMID 38197552)
- [Sorafenib co-treated with the compound] affects cell chemotaxis, in Hepatocytes, Cell Line, Tumor (PMID 38197552)
- MIR224 affects the reaction [[Sorafenib co-treated with the compound] affects cell growth], in Hepatocytes, Cell Line, Tumor (PMID 38197552)
- the compound results in decreased cell growth, in Ovary, Cell Line, Tumor (PMID 36124980)
- [the compound results in decreased cell growth] which results in decreased expression of GPX4 protein, in Ovary, Cell Line, Tumor (PMID 36124980)
- [the compound results in decreased cell growth] which results in decreased expression of MKI67 protein, in Ovary, Cell Line, Tumor (PMID 36124980)
- [the compound results in decreased cell growth] which results in decreased expression of NANOG protein, in Ovary, Cell Line, Tumor (PMID 36124980)
- [the compound results in decreased cell growth] which results in decreased expression of POU5F1 protein, in Ovary, Cell Line, Tumor (PMID 36124980)
- [the compound results in decreased cell growth] which results in decreased expression of SLC7A11 protein, in Ovary, Cell Line, Tumor (PMID 36124980)
- [Sorafenib co-treated with the compound] affects cell growth, in Hepatocytes, Cell Line, Tumor (PMID 38197552)
- the compound results in decreased cell population proliferation, in Keratinocytes, Cell Line (PMID 15538973)
- the compound results in decreased cell population proliferation, in Urinary Bladder, Cell Line, Tumor (PMID 36193553)
- erastin promotes the reaction [[the compound affects cellular iron ion homeostasis] which results in increased abundance of Iron], in Ovary, Cell Line, Tumor (PMID 36124980)
- ferrostatin-1 inhibits the reaction [[the compound affects cellular iron ion homeostasis] which results in increased abundance of Iron], in Ovary, Cell Line, Tumor (PMID 36124980)
- ferrostatin-1 inhibits the reaction [[[the compound co-treated with Cisplatin] affects cellular iron ion homeostasis] which results in increased abundance of Iron], in Colon, Cell Line, Tumor, Intracellular Space (PMID 39053794)
- ferrostatin-1 inhibits the reaction [[[the compound results in increased susceptibility to Cisplatin] which affects cellular iron ion homeostasis] which results in increased abundance of Iron], in Colon, Cell Line, Tumor, Intracellular Space (PMID 39053794)
- liproxstatin-1 inhibits the reaction [[[the compound co-treated with Cisplatin] affects cellular iron ion homeostasis] which results in increased abundance of Iron], in Colon, Cell Line, Tumor, Intracellular Space (PMID 39053794)
- liproxstatin-1 inhibits the reaction [[[the compound results in increased susceptibility to Cisplatin] which affects cellular iron ion homeostasis] which results in increased abundance of Iron], in Colon, Cell Line, Tumor, Intracellular Space (PMID 39053794)
- the compound affects cellular iron ion homeostasis, in Ovary, Cell Line, Tumor (PMID 36124980)
- [the compound affects cellular iron ion homeostasis] which results in increased abundance of Iron, in Ovary, Cell Line, Tumor (PMID 36124980)
- [[the compound affects cellular iron ion homeostasis] which results in increased abundance of Iron] which results in increased ferroptosis, in Ovary, Cell Line, Tumor (PMID 36124980)
- [the compound co-treated with Cisplatin] affects cellular iron ion homeostasis, in Colon, Cell Line, Tumor, Intracellular Space (PMID 39053794)
- [[the compound co-treated with Cisplatin] affects cellular iron ion homeostasis] which results in increased abundance of Iron, in Colon, Cell Line, Tumor, Intracellular Space (PMID 39053794)
- the compound promotes the reaction [[Cisplatin affects cellular iron ion homeostasis] which results in increased abundance of Iron], in Colon, Cell Line, Tumor, Intracellular Space (PMID 39053794)
- [the compound results in increased susceptibility to Cisplatin] which affects cellular iron ion homeostasis, in Colon, Cell Line, Tumor, Intracellular Space (PMID 39053794)
- [[the compound results in increased susceptibility to Cisplatin] which affects cellular iron ion homeostasis] which results in increased abundance of Iron, in Colon, Cell Line, Tumor, Intracellular Space (PMID 39053794)
- HOXD10 protein affects the reaction [[Sorafenib co-treated with the compound] results in decreased cellular metabolic process], in Hep G2 Cells (PMID 38197552)
- HOXD10 protein affects the reaction [[Sorafenib co-treated with the compound] results in decreased cellular metabolic process], in Hepatocytes, Cell Line, Tumor (PMID 38197552)
- MIR224 inhibits the reaction [[Sorafenib co-treated with the compound] results in decreased cellular metabolic process], in Hep G2 Cells (PMID 38197552)
- MIR224 inhibits the reaction [[Sorafenib co-treated with the compound] results in decreased cellular metabolic process], in Hepatocytes, Cell Line, Tumor (PMID 38197552)
- the compound promotes the reaction [Cisplatin results in decreased cellular metabolic process], in Colon, Cell Line, Tumor (PMID 39053794)
- the compound results in decreased cellular metabolic process, in Urinary Bladder, Cell Line, Tumor (PMID 36193553)
- the compound results in decreased cellular metabolic process, in Ovary, Cell Line, Tumor (PMID 36124980)
- the compound results in decreased cellular metabolic process, in Hep G2 Cells (PMID 38197552)
- the compound results in decreased cellular metabolic process, in Hepatocytes, Cell Line, Tumor (PMID 38197552)
- [Sorafenib co-treated with the compound] results in decreased cellular metabolic process, in Hep G2 Cells (PMID 38197552)
- [Sorafenib co-treated with the compound] results in decreased cellular metabolic process, in Hepatocytes, Cell Line, Tumor (PMID 38197552)
- the compound results in increased ferroptosis, in Ovary, Cell Line, Tumor (PMID 36124980)
- the compound promotes the reaction [[Cisplatin affects glutathione metabolic process] which results in decreased abundance of Glutathione], in Colon, Cell Line, Tumor (PMID 39053794)
- [the compound results in increased susceptibility to Cisplatin] which affects glutathione metabolic process, in Colon, Cell Line, Tumor (PMID 39053794)
- [[the compound results in increased susceptibility to Cisplatin] which affects glutathione metabolic process] which results in decreased abundance of Glutathione, in Colon, Cell Line, Tumor (PMID 39053794)
- the compound results in decreased homotypic cell-cell adhesion, in Ovary, Cell Line, Tumor, Spheroids, Cellular (PMID 36124980)
- [the compound results in decreased homotypic cell-cell adhesion] which results in decreased expression of NANOG protein, in Ovary, Cell Line, Tumor, Spheroids, Cellular (PMID 36124980)
- [the compound results in decreased homotypic cell-cell adhesion] which results in decreased expression of POU5F1 protein, in Ovary, Cell Line, Tumor, Spheroids, Cellular (PMID 36124980)
- ferrostatin-1 inhibits the reaction [[[the compound co-treated with Cisplatin] results in decreased mitochondrion organization] which results in decreased abundance of red dye CMXRos], in Colon, Cell Line, Tumor, Mitochondria (PMID 39053794)
- ferrostatin-1 inhibits the reaction [[[the compound results in increased susceptibility to Cisplatin] which results in decreased mitochondrion organization] which results in decreased abundance of red dye CMXRos], in Colon, Cell Line, Tumor, Mitochondria (PMID 39053794)
- liproxstatin-1 inhibits the reaction [[[the compound co-treated with Cisplatin] results in decreased mitochondrion organization] which results in decreased abundance of red dye CMXRos], in Colon, Cell Line, Tumor, Mitochondria (PMID 39053794)
- liproxstatin-1 inhibits the reaction [[[the compound results in increased susceptibility to Cisplatin] which results in decreased mitochondrion organization] which results in decreased abundance of red dye CMXRos], in Colon, Cell Line, Tumor, Mitochondria (PMID 39053794)
- [the compound co-treated with Cisplatin] results in decreased mitochondrion organization, in Colon, Cell Line, Tumor, Mitochondria (PMID 39053794)
- [[the compound co-treated with Cisplatin] results in decreased mitochondrion organization] which results in decreased abundance of red dye CMXRos, in Colon, Cell Line, Tumor, Mitochondria (PMID 39053794)
- [the compound results in increased susceptibility to Cisplatin] which results in decreased mitochondrion organization, in Colon, Cell Line, Tumor, Mitochondria (PMID 39053794)
- [[the compound results in increased susceptibility to Cisplatin] which results in decreased mitochondrion organization] which results in decreased abundance of red dye CMXRos, in Colon, Cell Line, Tumor, Mitochondria (PMID 39053794)
- N-(oxo-5,6-dihydrophenanthridin-2-yl)-N,N-dimethylacetamide hydrochloride inhibits the reaction [the compound results in decreased NAD biosynthetic process], in Neurons, Cell Line, Tumor, Intracellular Space (PMID 28079261)
- the compound results in decreased NAD biosynthetic process, in Neurons, Cell Line, Tumor, Intracellular Space (PMID 28079261)
- the compound results in decreased neutrophil activation, in Neutrophils (PMID 12622492)
- the compound inhibits the reaction [3-methyladenine results in decreased protein lipidation], in Urinary Bladder, Cell Line, Tumor (PMID 36193553)
- the compound results in increased protein lipidation, in Urinary Bladder, Cell Line, Tumor (PMID 36193553)
- ferrostatin-1 inhibits the reaction [[[the compound co-treated with Cisplatin] results in increased reactive oxygen species metabolic process] which results in increased abundance of Reactive Oxygen Species], in Colon, Cell Line, Tumor (PMID 39053794)
- ferrostatin-1 inhibits the reaction [[[the compound results in increased susceptibility to Cisplatin] which results in increased reactive oxygen species metabolic process] which results in increased abundance of Reactive Oxygen Species], in Colon, Cell Line, Tumor (PMID 39053794)
- liproxstatin-1 inhibits the reaction [[[the compound co-treated with Cisplatin] results in increased reactive oxygen species metabolic process] which results in increased abundance of Reactive Oxygen Species], in Colon, Cell Line, Tumor (PMID 39053794)
- liproxstatin-1 inhibits the reaction [[[the compound results in increased susceptibility to Cisplatin] which results in increased reactive oxygen species metabolic process] which results in increased abundance of Reactive Oxygen Species], in Colon, Cell Line, Tumor (PMID 39053794)
- [the compound co-treated with Cisplatin] results in increased reactive oxygen species metabolic process, in Colon, Cell Line, Tumor (PMID 39053794)
- [[the compound co-treated with Cisplatin] results in increased reactive oxygen species metabolic process] which results in increased abundance of Reactive Oxygen Species, in Colon, Cell Line, Tumor (PMID 39053794)
- the compound promotes the reaction [[Cisplatin results in increased reactive oxygen species metabolic process] which results in increased abundance of Reactive Oxygen Species], in Colon, Cell Line, Tumor (PMID 39053794)
- the compound results in increased reactive oxygen species metabolic process, in Ovary, Cell Line, Tumor (PMID 36124980)
- [the compound results in increased reactive oxygen species metabolic process] which results in increased abundance of Reactive Oxygen Species, in Ovary, Cell Line, Tumor (PMID 36124980)
- [the compound results in increased susceptibility to Cisplatin] which results in increased reactive oxygen species metabolic process, in Colon, Cell Line, Tumor (PMID 39053794)
- [[the compound results in increased susceptibility to Cisplatin] which results in increased reactive oxygen species metabolic process] which results in increased abundance of Reactive Oxygen Species, in Colon, Cell Line, Tumor (PMID 39053794)
- the compound affects regulation of blood circulation, in Eye (PMID 20863930)
- Niacinamide inhibits the reaction [the compound affects regulation of mitochondrial membrane potential], in Neurons, Cell Line, Tumor (PMID 28079261)
- the compound affects regulation of mitochondrial membrane potential, in Neurons, Cell Line, Tumor (PMID 28079261)
- HOXD10 affects the reaction [[Sorafenib co-treated with the compound] affects wound healing, spreading of cells], in Hep G2 Cells (PMID 38197552)
- HOXD10 affects the reaction [[Sorafenib co-treated with the compound] affects wound healing, spreading of cells], in Hepatocytes, Cell Line, Tumor (PMID 38197552)
- MIR224 affects the reaction [[Sorafenib co-treated with the compound] affects wound healing, spreading of cells], in Hep G2 Cells (PMID 38197552)
- MIR224 affects the reaction [[Sorafenib co-treated with the compound] affects wound healing, spreading of cells], in Hepatocytes, Cell Line, Tumor (PMID 38197552)
- the compound promotes the reaction [Cisplatin results in decreased wound healing, spreading of cells], in Colon, Cell Line, Tumor (PMID 39053794)
- the compound results in decreased wound healing, spreading of cells, in Colon, Cell Line, Tumor (PMID 39053794)
- [the compound results in increased susceptibility to Cisplatin] which results in decreased wound healing, spreading of cells, in Colon, Cell Line, Tumor (PMID 39053794)
- [Sorafenib co-treated with the compound] affects wound healing, spreading of cells, in Hep G2 Cells (PMID 38197552)
- [Sorafenib co-treated with the compound] affects wound healing, spreading of cells, in Hepatocytes, Cell Line, Tumor (PMID 38197552)

Compound: Ropivacaine (MeSH D000077212)
